Ortholog: linalool 8-monooxygenase
KEGG ortholog K05525
Symbol: linC, CYP111A
EC: 1.14.14.84

Reactions catalysed:
(+)-Linalool + [Reduced NADPH---hemoprotein reductase] + Oxygen <=> (6E)-8-Hydroxylinalool + [Oxidized NADPH---hemoprotein reductase] + H2O (R09922)
(-)-Linalool + [Reduced NADPH---hemoprotein reductase] + Oxygen <=> (6E)-8-Hydroxylinalool + [Oxidized NADPH---hemoprotein reductase] + H2O (R09923)
(6E)-8-Hydroxylinalool + [Reduced NADPH---hemoprotein reductase] + Oxygen <=> (6E)-8-Oxolinalool + [Oxidized NADPH---hemoprotein reductase] + 2 H2O (R09924)

Pathways:
Monoterpenoid biosynthesis (map00902)
Biosynthesis of secondary metabolites (map01110)

Functional classification:
KEGG Orthology (KO) > Brite Hierarchies > Protein families: metabolism > Cytochrome P450
Enzymes > 1. Oxidoreductases > 1.14  Acting on paired donors, with incorporation or reduction of molecular oxygen > 1.14.14  With reduced flavin or flavoprotein as one donor, and incorporation of one atom of oxygen into the other donor > 1.14.14.84  linalool 8-monooxygenase
Cytochrome P450 > Cytochrome P450, bacteria type > CYP111 family

Cross-references:
COG: COG2124
GO: 0050056

References:
Ropp JD et al. Cloning and expression of a member of a new cytochrome P-450 family: cytochrome P-450lin (CYP111) from Pseudomonas incognita. J Bacteriol 175:6028-37 (1993) PMID:8376348
